MNXR163086: Transport of TrpProGly, Extracellular

Reaction: PMF (MNXM01) [side 1] + Trp-Pro-Gly (MNXM744945) [side 1] = PMF (MNXM01) [side 2] + Trp-Pro-Gly (MNXM744945) [side 2]
Mass and charge balanced. Transport between compartments.
Compounds:
- PMF (MNXM01; mnx:PMF), H, charge 1, SMILES [H+]
- Trp-Pro-Gly (MNXM744945; chebi:164820), C18H22N4O4, charge 0, SMILES N[C@@H](CC1=CNC2=C1C=CC=C2)C(=O)N1CCC[C@H]1C(=O)NCC(=O)O

The same reaction in each source database:
- BiGG TRPPROGLYt (Transport of TrpProGly, Extracellular): H+ [cytosol] + Tryptophanyl-Prolyl-Glycine [cytosol] = H+ [extracellular] + Tryptophanyl-Prolyl-Glycine [extracellular]
- VMH TRPPROGLYt: h [extracellular] + Tryptophanyl-Prolyl-Glycine [extracellular] => h [cytosol] + Tryptophanyl-Prolyl-Glycine [cytosol]
